Zymosterol biosynthesis in Neurospora crassa (strain ATCC 24698 / 74-OR23-1A / CBS 708.71 / DSM 1257 / FGSC 987)

Class: Steroid biosynthesis

Sub-pathway: zymosterol from lanosterol
Step 2 of 6: Delta(14)-sterol reductase, gene erg-3, UniProt P38670, EC 1.3.1.70
  4,4-dimethyl-5alpha-cholesta-8,24-dien-3beta-ol + NADP(+) = 4,4-dimethyl-5alpha-cholesta-8,14,24-trien-3beta-ol + NADPH + H(+) [RHEA:18561]
  Location: Membrane; Multi-pass membrane protein
